Regulator: MMP19
Type: protein
Organism: Homo sapiens
Identifier: Q99542
Protein name: Matrix metalloproteinase-19

Targets:
MMP19 up-regulates ECM_disassembly (phenotype) (indirect). PMID 17318226
MMP19 down-regulates ECM (stimulus) (indirect). PMID 17318226
MMP19 destabilizes ACAN by cleavage at Asn360. PMID 10922468